# Cardiac muscle contraction - Homo sapiens (human)
KEGG pathway hsa04260
Organism: Homo sapiens (human) (Eukaryotes > Animals > Mammals > Primates)
Class: Organismal Systems > Circulatory system

Contraction of the heart is a complex process initiated by the electrical excitation of cardiac myocytes (excitation-contraction coupling, ECC). In cardiac myocytes, Ca2+ influx induced by activation of voltage-dependent L-type Ca channels (DHP receptors) upon membrane depolarization triggers the release of Ca2+ via Ca2+ release channels (ryanodine receptors) of sarcoplasmic reticulum (SR) through a Ca2+ -induced Ca release (CICR) mechanism. Ca2+ ions released via the CICR mechanism diffuse through the cytosolic space to contractile proteins to bind to troponinC resulting in the release of inhibition induced by troponinI. The Ca2+ binding to troponinC thereby triggers the sliding of thin and thick filaments, that is, the activation of a crossbridge and subsequent cardiac force development and/or cell shortening. Recovery occurs as Ca2+ is pumped out of the cell by the Na+/Ca2+ exchanger (NCX) or is returned to the sarcoplasmic reticulum (SR) by sarco(endo)plasmic Ca2+ -ATPase (SERCA) pumps on the non-junctional region of the SR.

[Interactions and regulation]
- The complex of TRDN + ASPH + RYR2 binds CASQ2.
- TRDN binds HRC.
- HRC binds ATP2A1/ATP2A2/ATP2A3.
- Calcium cation binds TNNC1.
- TNNC1 binds TNNI3 and TNNT2.
- TNNI3 binds TNNT2.
- TNNI3 dissociates from ACTC1.
- TNNT2 binds TPM1 group (TPM1, TPM2, TPM3, TPM4).
- TPM1 group binds ACTC1.
- ACTC1 binds MYH6 group (MYH6, MYH7, MYL2, MYL3, MYL4).
- Calcium cation dissociates from TNNC1.
- TNNI3 binds ACTC1.
- TNNT2 binds TNNC1.
- ACTC1 dissociates from MYH6 group.

[Genes]
- TRDN (10345): triadin [K23449]
- CACNG3 (10368): calcium voltage-gated channel auxiliary subunit gamma 3 [K04868]
- CACNG2 (10369): calcium voltage-gated channel auxiliary subunit gamma 2 [K04867]
- SLC9A6 (10479): solute carrier family 9 member A6 [K12041]
- UQCR11 (10975): ubiquinol-cytochrome c reductase, complex III subunit XI [K00420]
- COX6B2 (125965): cytochrome c oxidase subunit 6B2 [K02267]
- COX4I1 (1327): cytochrome c oxidase subunit 4I1 [K02263]
- COX5B (1329): cytochrome c oxidase subunit 5B [K02265]
- COX6A1 (1337): cytochrome c oxidase subunit 6A1 [K02266]
- COX6A2 (1339): cytochrome c oxidase subunit 6A2 [K02266]
- COX6B1 (1340): cytochrome c oxidase subunit 6B1 [K02267]
- COX6C (1345): cytochrome c oxidase subunit 6C [K02268]
- COX7A1 (1346): cytochrome c oxidase subunit 7A1 [K02270]
- COX7A2 (1347): cytochrome c oxidase subunit 7A2 [K02270]
- COX7B (1349): cytochrome c oxidase subunit 7B [K02271]
- COX7C (1350): cytochrome c oxidase subunit 7C [K02272]
- COX8A (1351): cytochrome c oxidase subunit 8A [K02273]
- CYC1 (1537): cytochrome c1 [K00413]
- COX7B2 (170712): cytochrome c oxidase subunit 7B2 [K02271]
- ATP1B4 (23439): ATPase Na+/K+ transporting family member beta 4 [K01540]
- UQCRQ (27089): ubiquinol-cytochrome c reductase complex III subunit VII [K00418]
- CACNG5 (27091): calcium voltage-gated channel auxiliary subunit gamma 5 [K04870]
- CACNG4 (27092): calcium voltage-gated channel auxiliary subunit gamma 4 [K04869]
- UQCR10 (29796): ubiquinol-cytochrome c reductase, complex III subunit X [K00419]
- HRC (3270): histidine rich calcium binding protein [K23450]
- COX8C (341947): cytochrome c oxidase subunit 8C [K02273]
- UQCRHL (440567): ubiquinol-cytochrome c reductase hinge protein like [K00416]
- ASPH (444): aspartate beta-hydroxylase [K00476; EC 1.14.11.16]
- MT-CO1 (4512): cytochrome c oxidase subunit I [K02256; EC 7.1.1.9]
- MT-CO2 (4513): cytochrome c oxidase subunit II [K02261]
- MT-CO3 (4514): cytochrome c oxidase subunit III [K02262]
- MT-CYB (4519): cytochrome b [K00412]
- MYH6 (4624): myosin heavy chain 6 [K17751]
- MYH7 (4625): myosin heavy chain 7 [K17751]
- MYL2 (4633): myosin light chain 2 [K10351]
- MYL3 (4634): myosin light chain 3 [K12749]
- MYL4 (4635): myosin light chain 4 [K12750]
- ATP1A1 (476): ATPase Na+/K+ transporting subunit alpha 1 [K01539; EC 7.2.2.13]
- ATP1A2 (477): ATPase Na+/K+ transporting subunit alpha 2 [K01539; EC 7.2.2.13]
- ATP1A3 (478): ATPase Na+/K+ transporting subunit alpha 3 [K01539; EC 7.2.2.13]
- ATP1A4 (480): ATPase Na+/K+ transporting subunit alpha 4 [K01539; EC 7.2.2.13]
- ATP1B1 (481): ATPase Na+/K+ transporting subunit beta 1 [K01540]
- ATP1B2 (482): ATPase Na+/K+ transporting subunit beta 2 [K01540]
- ATP1B3 (483): ATPase Na+/K+ transporting subunit beta 3 [K01540]
- FXYD2 (486): FXYD domain containing ion transport regulator 2 [K01538]
- ATP2A1 (487): ATPase sarcoplasmic/endoplasmic reticulum Ca2+ transporting 1 [K05853; EC 7.2.2.10]
- ATP2A2 (488): ATPase sarcoplasmic/endoplasmic reticulum Ca2+ transporting 2 [K05853; EC 7.2.2.10]
- ATP2A3 (489): ATPase sarcoplasmic/endoplasmic reticulum Ca2+ transporting 3 [K05853; EC 7.2.2.10]
- CACNA2D3 (55799): calcium voltage-gated channel auxiliary subunit alpha2delta 3 [K04860]
- CACNG8 (59283): calcium voltage-gated channel auxiliary subunit gamma 8 [K04873]
- CACNG7 (59284): calcium voltage-gated channel auxiliary subunit gamma 7 [K04872]
- CACNG6 (59285): calcium voltage-gated channel auxiliary subunit gamma 6 [K04871]
- RYR2 (6262): ryanodine receptor 2 [K04962]
- SLC8A2 (6543): solute carrier family 8 member A2 [K05849]
- SLC8A1 (6546): solute carrier family 8 member A1 [K05849]
- SLC8A3 (6547): solute carrier family 8 member A3 [K05849]
- SLC9A1 (6548): solute carrier family 9 member A1 [K05742]
- ACTC1 (70): actin alpha cardiac muscle 1 [K12314]
- TNNC1 (7134): troponin C1, slow skeletal and cardiac type [K05865]
- TNNI3 (7137): troponin I3, cardiac type [K12044]
- TNNT2 (7139): troponin T2, cardiac type [K12045]
- TPM1 (7168): tropomyosin 1 [K10373]
- TPM2 (7169): tropomyosin 2 [K10374]
- TPM3 (7170): tropomyosin 3 [K09290]
- TPM4 (7171): tropomyosin 4 [K10375]
- UQCRB (7381): ubiquinol-cytochrome c reductase binding protein [K00417]
- UQCRC1 (7384): ubiquinol-cytochrome c reductase core protein 1 [K00414]
- UQCRC2 (7385): ubiquinol-cytochrome c reductase core protein 2 [K00415]
- UQCRFS1 (7386): ubiquinol-cytochrome c reductase, Rieske iron-sulfur polypeptide 1 [K00411; EC 7.1.1.8]
- UQCRH (7388): ubiquinol-cytochrome c reductase hinge protein [K00416]
- CACNA1C (775): calcium voltage-gated channel subunit alpha1 C [K04850]
- CACNA1D (776): calcium voltage-gated channel subunit alpha1 D [K04851]
- CACNA1F (778): calcium voltage-gated channel subunit alpha1 F [K04853]
- CACNA1S (779): calcium voltage-gated channel subunit alpha1 S [K04857]
- CACNA2D1 (781): calcium voltage-gated channel auxiliary subunit alpha2delta 1 [K04858]
- CACNB1 (782): calcium voltage-gated channel auxiliary subunit beta 1 [K04862]
- CACNB2 (783): calcium voltage-gated channel auxiliary subunit beta 2 [K04863]
- CACNB3 (784): calcium voltage-gated channel auxiliary subunit beta 3 [K04864]
- CACNB4 (785): calcium voltage-gated channel auxiliary subunit beta 4 [K04865]
- CACNG1 (786): calcium voltage-gated channel auxiliary subunit gamma 1 [K04866]
- CASQ2 (845): calsequestrin 2 [K23445]
- SLC9A7 (84679): solute carrier family 9 member A7 [K12041]
- COX4I2 (84701): cytochrome c oxidase subunit 4I2 [K02263]
- COX7A2L (9167): cytochrome c oxidase subunit 7A2 like [K02270]
- CACNA2D2 (9254): calcium voltage-gated channel auxiliary subunit alpha2delta 2 [K04859]
- CACNA2D4 (93589): calcium voltage-gated channel auxiliary subunit alpha2delta 4 [K04861]
- COX5A (9377): cytochrome c oxidase subunit 5A [K02264]

[Compounds on the reference map, across all species]
Calcium cation; H+; Potassium cation; Sodium cation

[Drugs]
- G-Strophanthin (JAN); Digitoxin (JAN/USP/INN); Digoxin (JP18/USP); Felodipine (JP18/USP/INN); Isradipine (USP/INN); Nifedipine (JP18/USP/INN); Nimodipine (USP/INN); Amlodipine besylate (USP); Diltiazem hydrochloride (JP18/USP); Nicardipine hydrochloride (JP18/USAN); Nisoldipine (JAN/USAN/INN); Verapamil hydrochloride (JP18/USP); Nitrendipine (JP18/USAN/INN); Bepridil hydrochloride (USAN); Bretylium tosylate (USP); Barnidipine hydrochloride (JAN); Azelnidipine (JP18/INN); Lemildipine (JAN/INN); Monatepil maleate (JAN/USAN); Cilnidipine (JP18/INN); Deslanoside (JP18/USP/INN); Bevantolol hydrochloride (JAN/USAN); Proscillaridin (JAN/USAN/INN); Manidipine hydrochloride (JP18); Aranidipine (JAN/INN); Efonidipine hydrochloride ethanolate (JAN); Lercanidipine hydrochloride (JAN/USAN); Nilvadipine (JP18/USAN/INN); Vatanidipine hydrochloride (JAN); Gallopamil hydrochloride (JAN); Lanatoside C (JAN/INN); Benidipine hydrochloride (JP18); Verapamil (USAN/INN); Dronedarone (INN); Metildigoxin (JP18); Amlodipine maleate (USAN); Belfosdil (USAN/INN); Cariporide mesylate (USAN); Clentiazem maleate (JAN/USAN); Darodipine (USAN/INN); Diltiazem malate (USAN); Dronedarone hydrochloride (USP); Flordipine (USAN/INN); Imciromab pentetate (USAN); Lacidipine (USAN/INN); Mibefradil dihydrochloride (USAN); Perhexiline maleate (USAN); Tiapamil hydrochloride (USAN); Acetyldigitoxin (INN); Gitoformate (INN); Fendiline (INN); Amlodipine (USP/INN); Barnidipine (INN); Benidipine (INN); Bepridil (INN); Acetyldigoxin; beta-Acetyldigoxin; Diltiazem (INN); Efonidipine (INN); Fendiline hydrochloride; Gallopamil (INN); Lercanidipine (INN); Manidipine (INN); Mibefradil (INN); Nicardipine (INN); Perhexiline (INN); Clevidipine (USAN/INN); Levamlodipine malate (USAN); Zoniporide mesylate (INN/USAN); Kirenidipine hydrochloride (JAN); Levosemotiadil fumarate (JAN); Metildigoxin (INN); Etripamil (USAN/INN); Levamlodipine maleate (USAN); Amlodipine benzoate; Aficamten (USAN/INN); Mavacamten (JAN/USAN/INN); Nelutroctiv (USAN/INN); Delocamten (USAN); Surlorian (USAN/INN); Surlorian fumarate (USAN)

[Related pathways]
- Calcium signaling pathway

[References]
- Bers DM. Calcium cycling and signaling in cardiac myocytes. Annu Rev Physiol 70:23-49 (2008) doi:10.1146/annurev.physiol.70.113006.100455
- Bers DM. Cardiac excitation-contraction coupling. Nature 415:198-205 (2002) doi:10.1038/415198a
- Endoh M. Signal transduction and Ca2+ signaling in intact myocardium. J Pharmacol Sci 100:525-37 (2006) doi:10.1254/jphs.CPJ06009X
- Endoh M. Cardiac Ca2+ signaling and Ca2+ sensitizers. Circ J 72:1915-25 (2008) doi:10.1253/circj.CJ-08-0838
- Bers DM and Despa S. Cardiac myocytes Ca2+ and Na+ regulation in normal and failing hearts. J Pharmacol Sci 100:315-22 (2006) doi:10.1254/jphs.CPJ06001X
- Gordon AM et al. Regulation of contraction in striated muscle. Physiol Rev 80:853-924 (2000) doi:10.1152/physrev.2000.80.2.853
- Phrommintikul A and Chattipakorn N. Roles of cardiac ryanodine receptor in heart failure and sudden cardiac death. Int J Cardiol 112:142-52 (2006) doi:10.1016/j.ijcard.2005.11.106
- Lacinova L. Voltage-dependent calcium channels. Gen Physiol Biophys 24 Suppl 1:1-78 (2005)
- Lingrel J et al. Functional roles of the alpha isoforms of the Na,K-ATPase. Ann N Y Acad Sci 986:354-9 (2003) doi:10.1111/j.1749-6632.2003.tb07214.x
- Berg JS et al. A millennial myosin census. Mol Biol Cell 12:780-94 (2001) doi:10.1091/mbc.12.4.780
- Parmacek MS and Solaro RJ. Biology of the troponin complex in cardiac myocytes. Prog Cardiovasc Dis 47:159-76 (2004) doi:10.1016/j.pcad.2004.07.003
- Yamashita H et al. Myosin light chain isoforms modify force-generating ability of cardiac myosin by changing the kinetics of actin-myosin interaction. Cardiovasc Res 60:580-8 (2003) doi:10.1016/j.cardiores.2003.09.011
- Pritchard TJ and Kranias EG. Junctin and the histidine-rich Ca2+ binding protein: potential roles in heart failure and arrhythmogenesis. J Physiol 587:3125-33 (2009) doi:10.1113/jphysiol.2009.172171
- Landstrom AP et al. Calcium Signaling and Cardiac Arrhythmias. Circ Res 120:1969-1993 (2017) doi:10.1161/CIRCRESAHA.117.310083
